Kinetic measurements of one enzymatic reaction
Amycolatopsis sp.: versatile peroxidase (EC 1.11.1.16), dyp2 (K7N5M8). Source: Identification and characterization of a multifunctional dye peroxidase from a lignin-reactive bacterium (PMID 23054399).
  - reverse direction; rate law Michaelis-Menten; recombinant; pH 4.5, 25 °C; concentration(Mn2+) 5e-05 to 0.003 M, concentration(unknown compound) 4.1e-08 M, concentration(H2O2) 0.0005 M, kcat/Km(Mn2+) 1.2e+05 ± 2e+04 M^-1 s^-1, Km(Mn2+) 0.00021 ± 3e-05 M, kcat 24 ± 1 s^-1
Bjerkandera adusta: versatile peroxidase (EC 1.11.1.16). Source: A study on reducing substrates of manganese-oxidizing peroxidases from Pleurotus eryngii and Bjerkandera adusta (PMID 9654123).
  - reverse direction; rate law Michaelis-Menten; pH 5; concentration(H2O2) 0.0001 M, Vmax 0.003 mol s^-1 g^-1, Km(Mn2+) 1.7e-05 M
Bjerkandera sp.: manganese peroxidase (EC 1.11.1.13). Source: Different fungal manganese-oxidizing peroxidases: a comparison between Bjerkandera sp. and Phanerochaete chrysosporium (PMID 10682282).
  - reverse direction; rate law Michaelis-Menten; pH 5; Vmax 0.004117 ± 0.0001667 katal g^-1, concentration(Mn2+) 0.0001 M, Km(H2O2) 3.1e-06 ± 4e-07 M, concentration(H2O2) 0 to 0.0001 M
  - reverse direction; rate law Michaelis-Menten; pH 5; Km(H2O2) 4.7e-06 ± 2e-07 M, concentration(H2O2) 0 to 0.0001 M, Vmax 0.002183 ± 0.0001117 katal g^-1, concentration(Mn2+) 0.0001 M
  - reverse direction; rate law Michaelis-Menten; pH 5; concentration(Mn2+) 0 to 0.0001 M, Vmax 0.004217 ± 0.0001667 katal g^-1, Km(Mn2+) 1.65e-05 ± 1.7e-06 M, concentration(H2O2) 0.0001 M
  - reverse direction; rate law Michaelis-Menten; pH 5; concentration(H2O2) 0.0001 M, Km(Mn2+) 2.54e-05 ± 1.9e-06 M, concentration(Mn2+) 0 to 0.0001 M, Vmax 0.0025 ± 8.167e-05 katal g^-1
Phanerochaete chrysosporium: manganese peroxidase (EC 1.11.1.13).
  - reverse direction; recombinant; pH 4.5, 22 °C; kcat/Km(Mn2+) 2.84e+06 M^-1 s^-1, kcat 256 s^-1, concentration(H2O2) 0.0002 M, concentration(Mn2+) 2e-05 to 0.01 M, concentration(unknown compound) 0.0005 mg/ml, Km(Mn2+) 9e-05 M
  - reverse direction; recombinant; concentration(H2O2) 0 to 0.0001 M, kcat 253 s^-1, concentration(Mn2+) 0.005 M, Km(H2O2) 5.5e-05 M, kcat/Km(H2O2) 4.6e+06 M^-1 s^-1, concentration(unknown compound) 0.0005 mg/ml
Phanerochaete chrysosporium: manganese peroxidase (EC 1.11.1.13). Source: Different fungal manganese-oxidizing peroxidases: a comparison between Bjerkandera sp. and Phanerochaete chrysosporium (PMID 10682282).
  - reverse direction; rate law Michaelis-Menten; pH 5; concentration(Mn2+) 0.0001 M, Vmax 0.002317 ± 5e-05 katal g^-1, Km(H2O2) 5e-06 ± 5e-08 M, concentration(H2O2) 0 to 0.0001 M
  - reverse direction; rate law Michaelis-Menten; pH 5; Km(Mn2+) 4.5e-05 ± 1.1e-06 M, concentration(Mn2+) 0 to 0.0001 M, Vmax 0.00475 ± 4.167e-05 katal g^-1, concentration(H2O2) 0.0001 M
Phanerochaete chrysosporium: manganese peroxidase (EC 1.11.1.13), P19136. Source: Different fungal manganese-oxidizing peroxidases: a comparison between Bjerkandera sp. and Phanerochaete chrysosporium (PMID 10682282).
  - reverse direction; rate law Michaelis-Menten; pH 5; Km(H2O2) 9.2e-06 ± 3.5e-06 M, concentration(Mn2+) 0.0001 M, Vmax 0.00855 ± 0.0003333 katal g^-1, concentration(H2O2) 0 to 0.0001 M
  - reverse direction; rate law Michaelis-Menten; pH 5; concentration(H2O2) 0 to 0.0001 M, Vmax 0.007817 ± 0.0002 katal g^-1, concentration(Mn2+) 0.0001 M, Km(Mn2+) 1.56e-05 ± 2.3e-06 M
Phanerochaete chrysosporium: manganese peroxidase (EC 1.11.1.13), MNP1 (Q02567). Source: A study on reducing substrates of manganese-oxidizing peroxidases from Pleurotus eryngii and Bjerkandera adusta (PMID 9654123).
  - reverse direction
Phanerochaete chrysosporium: manganese peroxidase (EC 1.11.1.13), Q9URB1. Source: Different fungal manganese-oxidizing peroxidases: a comparison between Bjerkandera sp. and Phanerochaete chrysosporium (PMID 10682282).
  - reverse direction; rate law Michaelis-Menten; pH 5; concentration(Mn2+) 0.0001 M, concentration(H2O2) 0 to 0.0001 M, Vmax 0.00595 ± 0.0001167 katal g^-1, Km(H2O2) 6e-06 ± 8e-07 M
  - reverse direction; rate law Michaelis-Menten; pH 5; Vmax 0.005733 ± 9.167e-05 katal g^-1, concentration(Mn2+) 0 to 0.0001 M, concentration(H2O2) 0.0001 M, Km(Mn2+) 1.75e-05 ± 2.4e-06 M
Pleurotus eryngii: versatile peroxidase (EC 1.11.1.16).
  - reverse direction; rate law Michaelis-Menten; pH 5; concentration(H2O2) 0.0001 M, concentration(Mn2+) 0.0001 M, Km(H2O2) 1e-05 M
Pleurotus eryngii: versatile peroxidase (EC 1.11.1.16), vpl2 (O94753). Source: NMR study of manganese(II) binding by a new versatile peroxidase from the white-rot fungus Pleurotus eryngii (PMID 12884090).
  - reverse direction; rate law Michaelis-Menten; recombinant; pH 5, 22 °C; kcat/Km(Mn2+) 1.8e+06 ± 1e+05 M^-1 s^-1, Km(Mn2+) 0.000142 ± 6e-06 M, concentration(H2O2) 0.0001 M, kcat 257 ± 3 s^-1, concentration(Mn2+) 0 to 0.0001 M
  - reverse direction
Pleurotus eryngii: versatile peroxidase (EC 1.11.1.16), vpl2 (O94753). Source: A study on reducing substrates of manganese-oxidizing peroxidases from Pleurotus eryngii and Bjerkandera adusta (PMID 9654123).
  - reverse direction; rate law Michaelis-Menten; pH 5; concentration(H2O2) 0.0001 M, Vmax 0.00275 mol s^-1 g^-1, Km(Mn2+) 1.9e-05 M
Pleurotus eryngii: versatile peroxidase (EC 1.11.1.16), vps1 (Q9UVP6). Source: Description of a versatile peroxidase involved in the natural degradation of lignin that has both manganese peroxidase and lignin peroxidase substrate interaction sites (PMID 10187820).
  - reverse direction; rate law Michaelis-Menten; pH 5; concentration(Mn2+) 0.0001 M, concentration(H2O2) 0.0001 M, Km(Mn2+) 4.8e-05 M, kcat 79 s^-1
  - reverse direction; rate law Michaelis-Menten; pH 5; concentration(H2O2) 0.0001 M, Km(H2O2) 9e-06 M, kcat 79 s^-1, concentration(Mn2+) 0.0001 M
  - reverse direction; rate law Michaelis-Menten; pH 5; concentration(H2O2) 0.0001 M, concentration(Mn2+) 0.0001 M, Km(Mn2+) 0.0002 M, kcat 78 s^-1

Reaction: 2 H2O + 2 Mn3+ <-> 2 H+ + 2 Mn2+ + H2O2 (SABIO-RK)